LPAR2: innate immunity interactions
Curated in InnateDB. Organism: Homo sapiens.

- LPAR2 physically interacts with Trip6 (physical interaction). anti tag coimmunoprecipitation, fibroblast, embryonic fibroblast cell line, PMID 14688263
- TRIP6 physically interacts with LPAR2 (physical interaction). two hybrid, PMID 16624523; two hybrid, PMID 14688263; pull down, PMID 14688263